MNXR138742: Enoyl Coenzyme A Hydratase

Reaction: 3-hydroxytetracosanoyl-CoA (MNXM1105747) = (2E)-tetracosenoyl-CoA (MNXM165192) + 4 H(+) (MNXM1) + H2O (WATER)
Mass and charge balanced.
Compounds:
- 3-hydroxytetracosanoyl-CoA (MNXM1105747; chebi:52326), C45H82N7O18P3S, charge 0, SMILES CCCCCCCCCCCCCCCCCCCCCC(O)CC(=O)SCCNC(=O)CCNC(=O)[C@H](O)C(C)(C)COP(=O)(O)OP(=O)(O)OC[C@H]1O[C@@H](N2C=NC3=C2N=CN=C3N)[C@H](O)[C@@H]1OP(=O)(O)O
- (2E)-tetracosenoyl-CoA (MNXM165192; chebi:74693), C45H76N7O17P3S, charge -4, SMILES CCCCCCCCCCCCCCCCCCCCC/C=C/C(=O)SCCNC(=O)CCNC(=O)[C@H](O)C(C)(C)COP(=O)([O-])OP(=O)([O-])OC[C@H]1O[C@@H](N2C=NC3=C2N=CN=C3N)[C@H](O)[C@@H]1OP(=O)([O-])[O-]
- H(+) (MNXM1; mnx:PROTON), H, charge 1, SMILES [H+]
- H2O (WATER; mnx:WATER), H2O, charge 0, SMILES [H]O[H]

The same reaction in each source database:
- BiGG HMR_3063 (Enoyl Coenzyme A Hydratase): 3-hydroxytetracosanoyl-CoA(4-) = H2O H2O + Trans-tetracos-2-enoyl-CoA
- BiGG RE0575C (RE0575): H2O H2O + Trans-tetracos-2-enoyl-CoA = 3-hydroxytetracosanoyl-CoA(4-)
- VMH HMR_3063: Water + trans-tetracos-2-enoyl-CoA => 3-hydroxytetracosanoyl-CoA
- VMH RE0575C: 3-hydroxytetracosanoyl-CoA => Water + trans-tetracos-2-enoyl-CoA
